# Acetylglutamate kinase (argB, PA5323); also called N-acetyl-L-glutamate 5-phosphotransferase, NAG kinase, AGK

Organism: Pseudomonas aeruginosa PAO1
Location: Cytoplasm (Probable)
General function: Involved in acetylglutamate kinase activity
Specific function: ATP + N-acetyl-L-glutamate = ADP + N-acetyl-L- glutamate 5-phosphate

## Reactions
N-acetyl-L-glutamate + ATP => N-acetylglutamyl-phosphate + ADP
LysW-L-glutamate + ATP => LysW-L-glutamate-5-phosphate + ADP

## Metabolites
Adenosine triphosphate; ADP; N-Acetyl-L-alanine; N-Acetyl-L-glutamyl 5-phosphate; N-Acetylglutamic acid

## Gene Ontology
Component: cell part; cytoplasm; intracellular part
Function: acetylglutamate kinase activity; catalytic activity; kinase activity; transferase activity; transferase activity, transferring phosphorus-containing groups
Process: arginine biosynthetic process; arginine metabolic process; cellular amino acid and derivative metabolic process; cellular amino acid biosynthetic process; cellular amino acid metabolic process; cellular metabolic process; glutamine family amino acid metabolic process; metabolic process